AMP biosynthesis via de novo pathway in Lacticaseibacillus paracasei (strain ATCC 334 / BCRC 17002 / CCUG 31169 / CIP 107868 / KCTC 3260 / NRRL B-441) (Lactobacillus paracasei)

Class: Purine metabolism

Sub-pathway: AMP from IMP
Step 1 of 2: Adenylosuccinate synthetase, gene purA (LSEI_0122), UniProt Q03CT6, EC 6.3.4.4
  IMP + L-aspartate + GTP = N(6)-(1,2-dicarboxyethyl)-AMP + GDP + phosphate + 2 H(+) [RHEA:15753]
  Cofactors: Mg(2+)
  Location: Cytoplasm
  Evidence for the pathway: by sequence model
